Curated chemical-gene interactions, Comparative Toxicogenomics Database
Organism: organism not stated

The compound binds to protein:
- OPRK1, OPRM1 (PMID 8267194)

Effects on cell and tissue processes:
- the compound results in decreased chemical synaptic transmission (PMID 6122334)

Compound: Meperidine (MeSH D008614)
